Organism: Stenotrophomonas maltophilia (strain K279a)

Sub-pathway: L-arginine from L-ornithine and carbamoyl phosphate
Step 3 of 3: Argininosuccinate lyase, gene argH (Smlt3296), UniProt B2FMD6, EC 4.3.2.1
  2-(N(omega)-L-arginino)succinate = fumarate + L-arginine [RHEA:24020]
  Location: Cytoplasm
  Evidence for the pathway: by sequence model

Sub-pathway: N(2)-acetyl-L-ornithine from L-glutamate
Step 3 of 4: N-acetyl-gamma-glutamyl-phosphate reductase, gene argC (Smlt3297), UniProt B2FMD7, EC 1.2.1.38
  N-acetyl-L-glutamate 5-semialdehyde + phosphate + NADP(+) = N-acetyl-L-glutamyl 5-phosphate + NADPH + H(+) [RHEA:21588]
  Location: Cytoplasm
  Function: Catalyzes the NADPH-dependent reduction of N-acetyl-5-glutamyl phosphate to yield N-acetyl-L-glutamate 5-semialdehyde.
  Evidence for the pathway: by sequence model

Pathway: L-arginine biosynthesis (amino-acid biosynthesis) in Stenotrophomonas maltophilia (strain K279a).
